Relations of Homo sapiens SAT2 in Recon X, through Pathway Commons
These relations were computed from reaction records, so a cited paper may support only one of the underlying steps.

SAT2 catalyses a step that follows the step catalysed by AACS [PMID 10843999, 12623130, 12803540]; ACAT2 [PMID 12803540, 15733928]; ACLY [PMID 2295639, 12803540, 22718913]; ACOT12 [PMID 238571, 2901103, 10843999, 12803540, 14086739]; ACSS2 [PMID 10843999, 12623130, 12803540]; CHAT [PMID 10861222, 12803540]; FASN [PMID 11756679, 12803540, 15507492]; MLYCD [PMID 10455107, 12803540]; ODC1 [PMID 2317811, 2318872, 10623504, 12803540]; SLC33A1 [PMID 12739170, 12803540].
SAT2 catalyses a step that precedes the step catalysed by AACS [PMID 10843999, 12623130, 12803540]; ACAT2 [PMID 12803540, 15733928]; ACLY [PMID 2295639, 12803540, 22718913]; ACOT12 [PMID 238571, 2901103, 10843999, 12803540, 14086739]; ACOT6 [PMID 9153233, 10092594, 10578051, 10817395, 10944470, 11013297 and 5 more]; ACP2 [PMID 3741411, 6884990, 10884298, 12239217, 12543708, 12803540 and 1 more]; ACP3 [PMID 3741411, 6884990, 10884298, 12239217, 12543708, 12803540 and 1 more]; ACP5 [PMID 3741411, 6884990, 10884298, 12239217, 12543708, 12803540 and 1 more]; ACP6 [PMID 3741411, 6884990, 10884298, 12239217, 12543708, 12803540 and 1 more]; ACSBG2 [PMID 12803540, 16868315, 17762044]; ACSL1 [PMID 1531127, 10548543, 12803540, 15292367]; ACSL3 [PMID 1531127, 12803540, 15292367]; ACSL4 [PMID 12803540, 15292367]; ACSL5 [PMID 1531127, 12803540]; ACSS2 [PMID 10843999, 12623130, 12803540]; ALDH1A3 [PMID 6884990, 12803540, 12810727]; ALDH3A1 [PMID 6884990, 12803540, 12810727]; ALDH3B1 [PMID 6884990, 12803540, 12810727]; ALDH3B2 [PMID 6884990, 12803540, 12810727]; ALPG [PMID 3741411, 6884990, 10884298, 12239217, 12543708, 12803540 and 1 more]; ALPI [PMID 3741411, 6884990, 10884298, 12239217, 12543708, 12803540 and 1 more]; ALPL [PMID 3741411, 6884990, 10884298, 12239217, 12543708, 12803540 and 1 more]; ALPP [PMID 3741411, 6884990, 10884298, 12239217, 12543708, 12803540 and 1 more]; AOC2 [PMID 4156831, 12803540]; AOC3 [PMID 4156831, 12803540].
SAT2 catalyses a step that precedes the step catalysed by BAAT [PMID 9153233, 10092594, 10578051, 10817395, 10884298, 10944470 and 7 more]; CHAT [PMID 10861222, 12803540]; CPT1A [PMID 44, 3955080, 7551818, 7977144, 8214594, 8491807 and 30 more]; CPT1B [PMID 44, 3955080, 7551818, 7977144, 8214594, 8491807 and 30 more]; CPT1C [PMID 44, 3955080, 7551818, 7977144, 8214594, 8491807 and 29 more]; CPT2 [PMID 44, 1528846, 3955080, 7551818, 7977144, 8214594 and 30 more]; ENPP1 [PMID 3741411, 6884990, 10884298, 12239217, 12543708, 12803540 and 1 more]; FASN [PMID 11756679, 12803540, 15507492]; GLYCTK [PMID 4561013, 12803540, 12815048]; GPD2 [PMID 1924964, 2009071, 2884217, 7341659, 10843999, 12803540]; IDH1 [PMID 1735445, 1988962, 2355017, 6361812, 7892212, 12803540]; IDH2 [PMID 1735445, 1988962, 2355017, 6361812, 7892212, 12803540]; LEFTY1 [PMID 438652, 6173037, 10749848, 10884298, 12803540, 15026425]; MAOA [PMID 4156831, 12803540]; MAOB [PMID 4156831, 12803540]; NUDT12 [PMID 3741411, 6884990, 10884298, 12239217, 12543708, 12803540 and 1 more]; PYCR1 [PMID 438652, 6173037, 10749848, 10884298, 12803540, 15026425]; PYCR2 [PMID 438652, 6173037, 10749848, 10884298, 12803540, 15026425]; PYCR3 [PMID 438652, 6173037, 10749848, 10884298, 12803540, 15026425]; SLC25A16 [PMID 12803540, 14598172]; SLC27A2 [PMID 10198260, 11591435, 12803540, 16357361, 16868315, 17495600 and 2 more]; SLC27A3 [PMID 12803540, 16357361, 16868315, 17495600, 17901542]; SLC27A4 [PMID 9, 2009, 10518211, 12803540, 12856180, 15653672 and 5 more]; SLC27A5 [PMID 12803540, 16357361, 16868315, 17495600, 17901542]; SLC27A6 [PMID 12803540, 16357361, 16868315, 17495600, 17901542].
SAT2 controls consumption of 1,4-butanediammonium [PMID 12803540]; acetyl-CoA(4-) [PMID 12803540].
SAT2 controls production of N-acetylputrescinium [PMID 12803540]; coenzyme A(4-) [PMID 12803540].